Curated chemical-gene interactions, Comparative Toxicogenomics Database
Organism: Mus musculus

Interactions in context:
- [the compound co-treated with Cobalt] results in increased expression of CHEK2 mRNA (PMID 22147119)
- [the compound co-treated with Cobalt] results in increased expression of CSF2 mRNA (PMID 22147119)
- [the compound co-treated with Cobalt] results in increased expression of CXCL10 mRNA (PMID 22147119)
- [Cobalt co-treated with the compound] results in increased expression of CYP1A1 mRNA (PMID 22147119)
- [Cobalt co-treated with the compound] results in increased expression of CYP3A11 mRNA (PMID 22147119)
- [Cobalt co-treated with the compound] results in increased expression of ERCC1 mRNA (PMID 22147119)
- [Cobalt co-treated with the compound] results in increased expression of GPX1 mRNA (PMID 22147119)
- [Cobalt co-treated with the compound] results in increased expression of GPX2 mRNA (PMID 22147119)
- [Cobalt co-treated with the compound] results in increased expression of HSF1 mRNA (PMID 22147119)
- [Cobalt co-treated with the compound] results in increased expression of IGFBP6 mRNA (PMID 22147119)
- [Cobalt co-treated with the compound] results in increased expression of IL18 mRNA (PMID 22147119)
- [Cobalt co-treated with the compound] results in increased expression of IL1B mRNA (PMID 22147119)

Compound: Organometallic Compounds (MeSH D009942)
